One subsystem of Larocque2014 - Clostridium metabolic network reconstruction (BioModels MODEL1407050000), a genome-scale metabolic model of Clostridioides difficile 630: 10 reactions.

1. phosphoenolpyruvate 2,3-phosphonomutase, EC 5.4.2.9
   phosphoenolpyruvate <-> 3-Phosphonopyruvate  (cytosol)

2. 3-phosphonopyruvate carboxy-lyase, EC 4.1.1.82
   3-Phosphonopyruvate <-> CO2 + Phosphonoacetaldehyde  (cytosol)

3. 2-Phosphonoacetaldehyde phosphonohydrolase, EC 3.11.1.1
   H2O + Phosphonoacetaldehyde -> phosphate + acetaldehyde  (cytosol)

4. acetaldehyde:NAD+ oxidoreductase (CoA-acylating), EC 1.2.1.10
   CoA + NAD+ + acetaldehyde <-> acetyl-CoA + NADH + H+  (cytosol)

5. 2-aminoethylphosphonate--pyruvate transaminase, EC 2.6.1.37
   pyruvate + (2-aminoethyl)phosphonate <-> L-alanine + Phosphonoacetaldehyde  (cytosol)

6. phosphonoacetate hydrolase, EC 3.11.1.2
   H2O + NAD+ + Phosphonoacetaldehyde <-> NADH + H+ + phosphonoacetate  (cytosol)

7. Phosphonoacetate phosphonohydrolase, EC 3.11.1.2
   H2O + phosphonoacetate <-> phosphate + acetate  (cytosol)

8. phosphonate:NAD+ oxidoreductase, EC 1.20.1.1
   H2O + NAD+ + phosphonate <-> phosphate + NADH + H+  (cytosol)

9. diphosphate phosphohydrolase, EC 3.6.1.1
   H2O + diphosphate <-> 2 phosphate  (cytosol)

10. triphosphate phosphohydrlase, EC 3.6.1.25
   H2O + PPPi <-> phosphate + diphosphate  (cytosol)

Subsystem: Phosphonate and phosphate metabolism